MNXR202897: reaction in the MetaNetX namespace

Reaction: luteolin (MNXM1086) + 1,5-anhydro-D-erythro-hex-1-en-3-ulose (MNXM1379459) = 3''-dehydroisoorientin (MNXM1378677)
Mass and charge balanced.
EC numbers: 4.1.99

The same reaction in each source database:
- MetaCyc RXN-23815: 3'-dehydroisoorientin => 1,5-anhydro-D-erythro-hex-1-en-3-ulose + luteolin
- Rhea 78771: 3''-dehydroisoorientin = 1,5-anhydro-D-erythro-hex-1-en-3-ulose + luteolin
